ethanedisulfonate degradation

Source: MetaCyc pathway diagram

Identifier: PWY-6043

Processes:
1. ethanedisulfonate + NADH + O2 => NAD+ + H2O + sulfite + sulfoacetaldehyde
